# DNA-directed RNA polymerase
EC 2.7.7.6
Class: Transferases > Transferring phosphorus-containing groups > Nucleotidyltransferases
Systematic name: nucleoside-triphosphate:RNA nucleotidyltransferase (DNA-directed)
Also called: RNA polymerase; RNA nucleotidyltransferase (DNA-directed); RNA polymerase I; RNA polymerase II; RNA polymerase III; C RNA formation factors; deoxyribonucleic acid-dependent ribonucleic acid polymerase; DNA-dependent ribonucleate nucleotidyltransferase; DNA-dependent RNA nucleotidyltransferase; DNA-dependent RNA polymerase; ribonucleate nucleotidyltransferase; ribonucleate polymerase; C ribonucleic acid formation factors; ribonucleic acid nucleotidyltransferase; ribonucleic acid polymerase; ribonucleic acid transcriptase; ribonucleic polymerase; ribonucleic transcriptase; RNA nucleotidyltransferase; RNA transcriptase; transcriptase; RNA nucleotidyltransferase I

[Reaction]
nucleoside triphosphate + RNAn = diphosphate + RNAn+1

[Reactions in KEGG]
ATP + RNA <=> Diphosphate + RNA (R00435)
GTP + RNA <=> Diphosphate + RNA (R00441)
CTP + RNA <=> Diphosphate + RNA (R00442)
UTP + RNA <=> Diphosphate + RNA (R00443)
Nucleoside triphosphate + RNA <=> Diphosphate + RNA (R00444)
n Nucleoside triphosphate <=> 5'-Triphospho-[mRNA](n) + (n-1) Diphosphate (R10813)

[Substrates]
nucleoside triphosphate; RNAn

[Products]
diphosphate; RNAn+1

[Comment]
Catalyses DNA-template-directed extension of the 3'- end of an RNA strand by one nucleotide at a time. Can initiate a chain de novo. In eukaryotes, three forms of the enzyme have been distinguished on the basis of sensitivity to alpha-amanitin, and the type of RNA synthesized. See also EC 2.7.7.19 (polynucleotide adenylyltransferase) and EC 2.7.7.48 (RNA-directed RNA polymerase).

[Orthologs]
DNA-directed RNA polymerase, mitochondrial (POLRMT, RPO41, K10908): human POLRMT; budding yeast RPO41; Arabidopsis MGP3, SCA3, AT5G15700
DNA-directed RNA polymerase I subunit RPA2 (RPA2, POLR1B, K03002): human POLR1B; budding yeast RPA135; Arabidopsis NRPA2
Poxviridae DNA-directed RNA polymerase 18 kDa subunit (RPO18, K21081)
Iridoviridae putative DNA-directed RNA polymerase (FV3-008R, K26368)
Schitoviridae virion DNA-directed RNA polymerase (gp50, K21239)
DNA-directed RNA polymerase II subunit RPB2 (RPB2, POLR2B, K03010): human POLR2B; budding yeast RPB2; Arabidopsis NRPB2
Asfivirus DNA-directed RNA polymerase RPB2 (EP1242L, K26373)
DNA-directed RNA polymerase II subunit RPB1 (RPB1, POLR2A, K03006): human POLR2A; budding yeast RPO21; Arabidopsis NRPB1
Poxviridae DNA-directed RNA polymerase 30 kDa subunit (RPO30, K25275)
DNA-directed RNA polymerase subunit H (rpoH, K03053)
Iridoviridae putative DNA-directed RNA polymerase II subunit RPB2 (FV3-062L, K26369)
Iridovirus probable DNA-directed RNA polymerase subunit (IIV6-343L, K26370)
DNA-directed RNA polymerase subunit alpha (rpoA, K03040): Arabidopsis rpoA; E. coli rpoA
Asfivirus DNA-directed RNA polymerase RPB1 (NP1450L, K26372)
Poxviridae DNA-directed RNA polymerase 22 kDa subunit (RPO22, K25277)
DNA-directed RNA polymerase IV and V subunit 2 (NRPD2, NRPE2, K16252): Arabidopsis NRPD2B, NRPD2A
DNA-directed RNA polymerase subunit beta-beta' (rpoBC, K13797)
DNA-directed RNA polymerase subunit A' (rpoA1, K03041)
Poxviridae DNA-directed RNA polymerase 133 kDa subunit (RPO132, K25274)
DNA-directed RNA polymerase subunit B' (rpoB1, K03044)
DNA-directed RNA polymerase subunit N (rpoN, K03058)
DNA-directed RNA polymerase subunit beta' (rpoC, K03046): Arabidopsis rpoC2, rpoC1; E. coli rpoC
Poxviridae DNA-directed RNA polymerase 19 kDa subunit (RPO19, K25279)
DNA-directed RNA polymerase subunit L (rpoL, K03056)
DNA-directed RNA polymerase V subunit 1 (NRPE1, K16251): Arabidopsis NRPD1B
Poxviridae DNA-directed RNA polymerase 147 kDa subunit (RPO147, K25273)
Poxviridae DNA-directed RNA polymerase 7 kDa subunit (RPO7, K25278)
DNA-directed RNA polymerase III subunit RPC1 (RPC1, POLR3A, K03018): human POLR3A; budding yeast RPO31; Arabidopsis NRPC1
DNA-directed RNA polymerase subunit beta (rpoB, K03043): Arabidopsis rpoB; E. coli rpoB
Autographiviridae RNA polymerase (K21313)
DNA-directed RNA polymerase subunit B (rpoB, K13798)
DNA-directed RNA polymerase subunit omega (rpoZ, K03060): E. coli rpoZ
DNA-directed RNA polymerase subunit G (rpoG, K03052)
DNA-directed RNA polymerase subunit I (rpoI, K03054)
DNA-directed RNA polymerase subunit 13 (rpo13, K00960)
DNA-directed RNA polymerase III subunit RPC2 (RPC2, POLR3B, K03021): human POLR3B; budding yeast RET1; Arabidopsis NRPC2
DNA-directed RNA polymerase subunit B" (rpoB2, K03045)
Baculoviridae probable DNA-directed RNA polymerase catalytic subunit (LEF-8, K26135)
DNA-directed RNA polymerase I subunit RPA1 (RPA1, POLR1A, K02999): human POLR1A; budding yeast RPA190; Arabidopsis NRPA1
DNA-directed RNA polymerase subunit A" (rpoA2, K03042)
DNA-directed RNA polymerase subunit P (rpoP, K03059)
DNA-directed RNA polymerase subunit D (rpoD, K03047)
DNA-directed RNA polymerase subunit F (rpoF, K03051)
Poxviridae DNA-directed RNA polymerase 35 kDa subunit (RPO35, K25276)
DNA-directed RNA polymerase subunit K (rpoK, K03055)
DNA-directed RNA polymerase subunit E' (rpoE1, K03049)
DNA-directed RNA polymerase IV subunit 1 (NRPD1, K16250): Arabidopsis NRPD1A

[History]
EC 2.7.7.6 created 1961, modified 1981, modified 1982, modified 1989

[References]
Krakow JS and Ochoa S. RNA polymerase from Azotobacter vinelandii. Methods Enzymol 6:11-17 (1963)
Mans RJ and Walter TJ. Transfer RNA-primed oligoadenylate synthesis in maize seedlings. II. Primer, substrate and metal specificities and size of product. Biochim Biophys Acta 247:113-21 (1971) PMID:4946277
Roeder RG. In: Losick R, Chamberlin M (eds). RNA Polymerase. Cold Spring Harbor Laboratory; 1976. p. 285.
Sheldon R et al. Detection of polyadenylic acid sequences in viral and eukaryotic RNA(polu(U)-cellulose columns-poly(U) filters-fiberglass-HeLa cells-bacteriophage T4). Proc Natl Acad Sci U S A 69:417-21 (1972) PMID:4501121
Weaver RF et al. Molecular structures of DNA-dependent RNA polymerases (II) from calf thymus and rat liver. Proc Natl Acad Sci U S A 68:2994-9 (1971) PMID:5289245
